# Sterol 26-hydroxylase, mitochondrial (CYP27A1, UniProt Q02318)

Organism: Homo sapiens
Cofactors: Heme
EC: 1.14.13.15

## Reactions catalysed
3a,7a-Dihydroxy-5b-cholestane + 3 NADPH + 3 Oxygen => 3 α,7 α,26-Trihydroxy-5β-cholestane + 3 NADP + 3 Water
3 α,7 α,26-Trihydroxy-5β-cholestane => 3a,7a-Dihydroxy-5b-cholestan-26-al
3a,7a-Dihydroxy-5b-cholestan-26-al => 3b,7b,12a-Trihydroxy-5b-cholanoic acid
3a,7a-Dihydroxy-5b-cholestan-26-al => 3α,7α-Dihydroxycoprostanic acid
5-b-Cholestane-3a ,7a ,12a-triol + 3 NADPH + 3 Oxygen => 27-Deoxy-5b-cyprinol + 3 NADP + 4 Water
27-Deoxy-5b-cyprinol + 3 NADPH + 3 Oxygen => 3a,7a,12a-Trihydroxy-5b-cholestan-26-al + 3 NADP + 4 Water
3a,7a,12a-Trihydroxy-5b-cholestan-26-al => 3α,7α,12α-Trihydroxy-5β-cholestanoic acid
27-Hydroxycholesterol + 3 NADPH + 3 Oxygen => 3 β-Hydroxy-5-cholestenoate + 3 NADP + 4 Water

## Reactions it takes part in
 => Hydroxymethylglutaryl-CoA synthase, mitochondrial + NADP-dependent malic enzyme + Cholesterol 7-alpha-monooxygenase + 7-alpha-hydroxycholest-4-en-3-one 12-alpha-hydroxylase + Sterol 26-hydroxylase, mitochondrial + Lipoprotein lipase + Long-chain-fatty-acid--CoA ligase 1 + Peroxisomal bifunctional enzyme + Cytochrome P450 4A11 + Non-specific lipid-transfer protein + Peroxisomal acyl-coenzyme A oxidase 2 + Carnitine O-palmitoyltransferase 2, mitochondrial + Long-chain specific acyl-CoA dehydrogenase, mitochondrial + Medium-chain specific acyl-CoA dehydrogenase, mitochondrial

## Function
Catalyzes the first step in the oxidation of the side chain of sterol intermediates; the 27-hydroxylation of 5-beta-cholestane-3-alpha,7-alpha,12-alpha-triol. Has also a vitamin D3-25-hydroxylase activity.